# Bile acid sequestrant
KEGG drug group DG01945

## Class
  Cardiovascular agent
  DG01946  Hypolipidemic agent
  Gastrointestinal agent

## Members
  D02690  Cholestyramine resin (USP); Colestyramine (JAN/INN)  <JP/US>
  Colestipol
  C06925  Colestipol
  D07771  Colestipol (INN)
  D02113  Colestipol hydrochloride (USP)  <US>
  Colextran
  D07744  Colextran (INN)
  D07745  Colextran hydrochloride
  Colesevelam
  D07743  Colesevelam (INN)
  D03582  Colesevelam hydrochloride (USAN)  <US>
  D01934  Colestilan chloride (USAN); Colestilan (INN); Colestimide (JP17)  <JP>
